MNXR157006: Exchange of 1-Linoleoylglycerophosphoethanolamine (Delta 9, 12)

Reaction: 1-Linoleoylglycerophosphoethanolamine (Delta 9,12) (MNXM744829) [side 1] = 1-Linoleoylglycerophosphoethanolamine (Delta 9,12) (MNXM744829) [side 2]
Mass and charge balanced. Transport between compartments.
Compounds:
- 1-Linoleoylglycerophosphoethanolamine (Delta 9,12) (MNXM744829; biggM:pelinl_hs), C23H44NO7P, charge 0, SMILES CCCCC/C=C/C/C=C/CCCCCCCC(=O)OCC(O)COP(=O)(O)OCCN

The same reaction in each source database:
- BiGG EX_pelinl_hs_e (Exchange of 1-Linoleoylglycerophosphoethanolamine (Delta 9, 12)): 1-Linoleoylglycerophosphoethanolamine (Delta 9,12) [model boundary] = 1-Linoleoylglycerophosphoethanolamine (Delta 9,12) [extracellular]
- BiGG PELINL_HSt1e (Transport of 1-Linoleoylglycerophosphoethanolamine (Delta 9, 12), Vescicular): 1-Linoleoylglycerophosphoethanolamine (Delta 9,12) [cytosol] = 1-Linoleoylglycerophosphoethanolamine (Delta 9,12) [extracellular]
